Pathway figure: Role of the acetylation pathway in TAp73 regulation
Paper: Targeting Post-Translational Modifications of the p73 Protein: A Promising Therapeutic Strategy for Tumors. Ziad Omran, et al. Cancers (Basel). 2021 Apr;13(8):1916. PMC8071514, F4
Possible Homo sapiens genes, matched automatically to the figure's text: LYST, SIRT2, NOX4, BAS, PRD

Caption: Schematic model of the role of the acetylation pathway in TAp73 regulation. (A) SIRT2 can bind to p73α and suppress its transcriptional activity through the deacetylation of several lysine residues located in the p73α C-terminal region: Lys620,623,627. SIRT1 can also bind to and deacetylate the p73 protein to inhibit apoptosis and promote cell cycle progression through the inhibition of the pro-apoptotic genes Bax, PUMA, and NOXA and the cell cycle inhibitor p21WAF1 gene. (B) In response to DNA damage, the expression of SIRT1 and SIRT1 proteins is downregulated, while the acetyltransferase p300 is activated and its binding to TAp73 is promoted. TAp73 is then acetylated at several lysine321,327,331 positions. The p300-mediated TAp73 acetylation is boosted by its phosphorylation at tyrosine99 by c-Abl, thereby promoting p73 activity and stability. The end result is an induction of apoptosis through the reactivation of Bax, PUMA, and NOXA and the arrest of the cell cycle via the activation of p21WAF1.
